One subsystem of iIS312, a genome-scale metabolic model of Trypanosoma cruzi Dm28c: 5 reactions and 10 genes.

1. Serine C-palmitoyltransferase
   H+ + Palmitoyl-CoA (n-C16:0CoA) + L-Serine => 3 Dehydrosphinganine + CO2 + CoA  (endoplasmic reticulum)
   Genes: TCDM_02494 or TCDM_03696

2. 3-Dehydrosphinganine reductase
   3 Dehydrosphinganine + H+ + NADPH => NADP+ + Sphinganine  (endoplasmic reticulum)
   Genes: TCDM_03694

3. Sphinganine phosphate lyase
   Sphinganine 1 phosphate => Ethanolamine phosphate + Hexadecanal  (endoplasmic reticulum)
   Genes: TCDM_06359

4. Sphingoid base-phosphate phosphatase (sphingosine 1-phosphate)
   H2O + Sphingosine 1-phosphate => H+ + Phosphate + Sphingosine cytosol  (cytosol)
   Genes: TCDM_01880 or TCDM_02336 or TCDM_02337 or TCDM_11157

5. Sphingosine kinase 2
   ATP + Sphingosine cytosol => ADP + Sphingosine 1-phosphate  (endoplasmic reticulum)
   Genes: TCDM_01320 or TCDM_01321

Subsystem: *Sphingolipid Metabolism